MAPK7 (mitogen-activated protein kinase 7)
Mus musculus, Phospho.ELM

Substrates and sites (1):
- Mef2d (myocyte enhancer factor 2D): S180 TSSLTDPRLLSPQQPALQRNS; PMID 10849446
